Relations of Homo sapiens HYPK in Comparative Toxicogenomics Database, through Pathway Commons
Pathway Commons computed the links between genes from records about chemicals. Many just mean that two genes share a chemical or a treatment in the cited papers.

HYPK has its expression controlled by INS [PMID 28628672].
HYPK is affected by 3-isobutyl-1-methyl-7H-xanthine [PMID 28628672]; CGP 52608 [PMID 28238834]; FR900359 [PMID 37730182]; acrylamide [PMID 32763439]; aristolochic acid A [PMID 33212167]; bisphenol A [PMID 25181051, 32145629, 33670352]; bisphenol F [PMID 28628672]; butan-1-ol [PMID 29432896]; cadmium atom [PMID 35301059]; cobalt dichloride [PMID 19376846]; coumestrol [PMID 19167446]; crocidolite asbestos [PMID 29523930]; dexamethasone [PMID 28628672]; hydrogen peroxide [PMID 20044591]; indometacin [PMID 28628672]; irinotecan [PMID 18927307]; ivermectin [PMID 32959892]; microcystin RR [PMID 19111056]; sodium arsenite [PMID 34032870]; urethane [PMID 28818685]; valproic acid [PMID 25979313].
HYPK is in a complex with RORA.